Members of one enzyme class:

- glycine amidinotransferase. L-arginine + glycine = guanidinoacetate + L-ornithine
- scyllo-inosamine-4-phosphate amidinotransferase. 1-amino-1-deoxy-scyllo-inositol 4-phosphate + L-arginine = 1-guanidino-1-deoxy-scyllo-inositol 4-phosphate + L-ornithine
- L-arginine:L-lysine amidinotransferase. L-lysine + L-arginine = L-homoarginine + L-ornithine
- valine amidinotransferase. L-valine + L-arginine = N-amidino-L-valine + L-ornithine
- arginine amidinotransferase. 2 L-arginine = N-amidino-L-arginine + L-ornithine

These make up enzyme class EC 2.1.4.-: Transferases > Transferring one-carbon groups > Amidinotransferases.
